Enzyme: tryprostatin B 6-hydroxylase
EC 1.14.14.118
Class: Oxidoreductases > Acting on paired donors, with incorporation or reduction of molecular oxygen > With reduced flavin or flavoprotein as one donor, and incorporation of one atom of oxygen into the other donor
Systematic name: tryprostatin B,[reduced NADPH---hemoprotein reductase]:oxygen oxidoreductase (6-hydroxytryprostatin B-forming)
Also called: ftmC (gene name)

## Reaction
- tryprostatin B + [reduced NADPH---hemoprotein reductase] + O2 = 6-hydroxytryprostatin B + [oxidized NADPH---hemoprotein reductase] + H2O

## Reactions in KEGG
- Tryprostatin B + [Reduced NADPH---hemoprotein reductase] + Oxygen <=> 6-Hydroxytryprostatin B + [Oxidized NADPH---hemoprotein reductase] + H2O (R10321)

## Substrates
- tryprostatin B; [reduced NADPH---hemoprotein reductase]; O2

## Products
- 6-hydroxytryprostatin B; [oxidized NADPH---hemoprotein reductase]; H2O

## Pathways
- Staurosporine biosynthesis (map00404)
- Metabolic pathways (map01100)
- Biosynthesis of secondary metabolites (map01110)

## Comment
- A cytochrome P-450 (heme-thiolate) protein. Involved in the biosynthetic pathways of several indole alkaloids such as tryprostatins, fumitremorgins and verruculogen.

## Orthologs
- tryprostatin B 6-hydroxylase (FTMC, CYP5076C, K17475)

## History
- EC 1.14.14.118 created 2013 as EC 1.14.13.176, transferred 2018 to EC 1.14.14.118

## References
- Kato N et al. Identification of cytochrome P450s required for fumitremorgin biosynthesis in Aspergillus fumigatus. Chembiochem 10:920-8 (2009) PMID:19226505
